NUSAP1 (nucleolar and spindle associated protein 1)
Signalling relations curated in SPIKE. Organism: Homo sapiens.

Upstream: ATM regulates (effect not stated) NUSAP1 by phosphorylation [Matsuoka 2007, PMID 17525332]
Downstream: NUSAP1 activates (+) Mitotic Spindle, acting on CDCA8 [Raemaekers 2003, PMID 12963707]